Regulation of TNF-alpha-mediated signaling pathway by TMC8 (Human)
Organism: Homo sapiens
Type: Gene Ontology causal activity model
Gene products: TMC8, TNF, TNFRSF1A, TRADD, TRAF2

Activities:
1. protein sequestering activity, enabled by TMC8 [mutant phenotype: PMID 23429285]
   input: TRADD [PMID 23429285]
   part of: regulation of tumor necrosis factor-mediated signaling pathway (part of negative regulation of canonical NF-kappaB signal transduction) [PMID 23429285]
   directly negatively regulates (-) step 4 (TRADD signaling adaptor activity) [mutant phenotype: PMID 23429285]
2. cytokine activity, enabled by TNF [direct assay: PMID 10748004]
   part of: tumor necrosis factor-mediated signaling pathway (part of positive regulation of canonical NF-kappaB signal transduction) [PMID 10748004]
   directly positively regulates (+) step 3 (TNFRSF1A signaling receptor activity) [sequence similarity: GO_REF:0000024]
3. signaling receptor activity, enabled by TNFRSF1A [sequence similarity: GO_REF:0000024]
   part of: tumor necrosis factor-mediated signaling pathway (part of positive regulation of canonical NF-kappaB signal transduction) [GO_REF:0000024]
   directly positively regulates (+) step 4 (TRADD signaling adaptor activity) [sequence similarity: GO_REF:0000024]
4. signaling adaptor activity, enabled by TRADD [sequence similarity: GO_REF:0000024]
   input: TRAF2
   part of: tumor necrosis factor-mediated signaling pathway (part of positive regulation of canonical NF-kappaB signal transduction) [PMID 12761501]
   directly positively regulates (+) step 5 (TRAF2 signaling adaptor activity) [sequence similarity: GO_REF:0000024]
5. signaling adaptor activity, enabled by TRAF2 [evidence: GO_REF:0000107]
   part of: tumor necrosis factor-mediated signaling pathway (part of positive regulation of canonical NF-kappaB signal transduction) [PMID 11907583]
6. signaling adaptor activity
   directly positively regulates (+) step 7 (signaling adaptor activity) [mutant phenotype: PMID 9529147]
7. signaling adaptor activity
   directly positively regulates (+) IkappaB kinase activity